Organism: Homo sapiens
Source: DisGeNet, disease

Members (197):
1. ABCB1, ABCC1, ABCC2, ADAM8, ADIPOQ, AHR, AIFM1, ALB, ALDOB, AMBP, ANXA2, APOA1, APOE, APOH, ARG1, ARNT, ATG5, ATOH8, ATP6V1D, BAX, BDH1, BTD, C3, CADPS2, CAT, CCDC80, CCL2, CCR2, CDC25B, CDS1, CELA1, CHRM3, CLU, COL14A1, COL3A1, CP, CSF3, CTNNB1, CTSE, CXCL1, CXCL10, CYP1A2, CYP2A6, CYP2B6, CYP2C19, CYP2C9, CYP2E1, CYP3A4, CYP8B1, DGAT2
2. DHFR, DHRS7, DNAJB9, DNAJC12, DSC2, ECHDC1, EDEM1, EIF2AK1, ENO1, EPHX1, ERLEC1, F2RL3, FADS1, FADS2, FASN, FCMR, FGA, FLT1, FMO3, GADD45A, GC, GCLC, GGH, GOT1, GPT, GSN, GSR, GSTM1, GSTM2, GSTM3, GSTM4, GSTP1, GSTT1, HACL1, HADHA, HAO2, HAVCR1, HLA-A, HLA-B, HLA-DQB1, HLA-DRB1, HMGB1, HMOX1, HPD, HPX, HRH2, IFNA2, IFNG, IGF1, IL11
3. IL17A, IL18, IL1A, IL1B, IL1R2, IL22, IL4, IL6, ITPR1, KNG1, KRT18, LBP, LCN2, LGALS3, LRAT, LTF, MAP1LC3B, MAP3K5, MDH1, MED1, MIR17HG, MIR22HG, MMP2, MST1R, MTHFR, NAT2, NFE2L2, NFXL1, NOX4, NR1H3, NR1H4, NR1I2, NR1I3, NREP, PAN2, PCOLCE, PCYT1A, PDK4, PEX11A, PLAT, PLG, PNP, POLG, PON1, PPARA, PPTC7, PRKDC, PTF1A, PTGS2, PZP
4. RBP1, RDH13, REEP5, RGN, RIPK3, S100A11, SELENBP1, SERPINA6, SERPING1, SESN2, SGF29, SLC10A7, SLC13A4, SLC22A8, SLC25A29, SLPI, SNX18, SOD1, SOD2, SOD3, SORD, SORL1, SPIN2A, SPP1, SRP72, SULT1C3, SULT1E1, SULT2B1, TAGLN2, TALDO1, TBXA2R, TCTN1, TF, TGFBR1, TMED7, TMEM117, TMEM164, TMEM38B, TNF, TTR, UBA5, UGT1A9, UNC93B1, VIM, VWF, WASL, ZDHHC23

Category: Chemically-Induced Liver Toxicity